An enzyme

Reaction:
* C-terminal [mycofactocin precursor peptide]-glycyl-3-amino-5-[(4-hydroxyphenyl)methyl]-4,4-dimethylpyrrolidin-2-one + H2O = C-terminal [mycofactocin precursor peptide]-glycine + 3-amino-5-[(4-hydroxyphenyl)methyl]-4,4-dimethylpyrrolidin-2-one

Reactions in KEGG:
* C-Terminal [mycofactocin precursor peptide]-glycyl-3-amino-5-[(4-hydroxyphenyl)methyl]-4,4-dimethylpyrrolidin-2-one + H2O <=> C-Terminal [mycofactocin precursor peptide]-glycine + 3-Amino-5-[(4-hydroxyphenyl)methyl]-4,4-dimethylpyrrolidin-2-one (R12801)

Substrates:
* C-terminal [mycofactocin precursor peptide]-glycyl-3-amino-5-[(4-hydroxyphenyl)methyl]-4,4-dimethylpyrrolidin-2-one; H2O

Products:
* C-terminal [mycofactocin precursor peptide]-glycine; 3-amino-5-[(4-hydroxyphenyl)methyl]-4,4-dimethylpyrrolidin-2-one

Name of this enzyme: [mycofactocin precursor peptide] peptidase
EC 3.4.14.14
Class: Hydrolases > Acting on peptide bonds (peptidases) > Dipeptidyl-peptidases and tripeptidyl-peptidases
Systematic name: C-terminal [mycofactocin precursor peptide]-glycyl-3-amino-5-[(4-hydroxyphenyl)methyl]-4,4-dimethylpyrrolidin-2-one 3-amino-5-[(4-hydroxyphenyl)methyl]-4,4-dimethylpyrrolidin-2-one hydrolyase
Also called: mftE (gene name)

Comment:
* Requires Fe2+ ad Zn2+. The enzyme participates in the biosynthesis of the enzyme cofactor mycofactocin. It catalyses cleavage of the mycofactocin precursor peptide following its modification by MftC to liberate its final two residues, which consist of a cross-linked valine-tyramine dipeptide.

Orthologs:
* mycofactocin precursor peptide peptidase (mftE, K24697)

History:
* EC 3.4.14.14 created 2021

References:
* Bruender NA and Bandarian V. The Creatininase Homolog MftE from Mycobacterium smegmatis Catalyzes a Peptide Cleavage Reaction in the Biosynthesis of a Novel Ribosomally Synthesized Post-translationally Modified Peptide (RiPP). J Biol Chem 292:4371-4381 (2017) PMID:28077628
* Ayikpoe R et al. Mycofactocin Biosynthesis Proceeds through 3-Amino-5-[( p-hydroxyphenyl)methyl]-4,4-dimethyl-2-pyrrolidinone (AHDP); Direct Observation of MftE Specificity toward MftA. Biochemistry 57:5379-5383 (2018) PMID:30183269
